Organism: Mus musculus
Source: miRTarBase
Content: experimentally tested microRNA to target interactions; genes are those of the organism named

Repressed targets with strong evidence (1):
- Arg1 (arginase, liver): Microarray, Quantitative proteomic approach, Western blot; PMID 19878148

Weak evidence from HITS-CLIP, PMID 21258322 (1):
- Grik3 (glutamate receptor, ionotropic, kainate 3)

microRNA: mmu-miR-676-3p
